Organism: Homo sapiens
Category: Metabolite Pathway / Metabolic

Description
Dexrazoxane is a drug that is not metabolized by the human body as determined by current research and biotransformer analysis. Dexrazoxane passes through the liver and is then excreted from the body mainly through the kidney.

Proteins
Solute carrier organic anion transporter family member 1B1 (SLCO1B1, Q9Y6L6)

Compounds and other labels in the diagram
Dexrazoxane; Liver

References
PMID 29126136, PMID 10358072, PMID 10601278, PMID 10644574

Pathway: Dexrazoxane Drug Metabolism (SMP0130765)